Gluconeogenesis in Buchnera aphidicola subsp. Acyrthosiphon pisum (strain 5A)

Class: Carbohydrate biosynthesis

Member: Glucose-6-phosphate isomerase, gene pgi (BUAP5A_566), UniProt B8D8D7, EC 5.3.1.9
  alpha-D-glucose 6-phosphate = beta-D-fructose 6-phosphate [RHEA:11816]
  Location: Cytoplasm
  Evidence for the pathway: by sequence model
